EC 2.1.1.B130: [histone H3]-N-methyllysine9 N-methyltransferase (BRENDA)
Reaction: + 2 S-adenosyl-L-methionine = + 2 S-adenosyl-L-homocysteine
Synonyms: SU(VAR)3-9 RELATED4, SUVR4

Protein:
- SUVR4 (Q8W595); Arabidopsis thaliana [Veiseth 2011]

Substrates and products:
- in the absence of ubiquitin, SUVR4 converts 40.9% of the H3K9me1 peptide to H3K9me2, while 0% is converted to H3K9me3. In the presence of ubiquitin, 90.2% of the H3K9me1 peptide is converted to H3K9me2 while 3.5% is converted to H3K9me3. When H3K9me2 peptides are used as substrate, there is no conversion to H3K9me3 above background level in the absence of ubiquitin. When ubiquitin is present together with SUVR4, a 16.4% conversion from H3K9me2 to H3K9me3 is found; Arabidopsis thaliana [Veiseth 2011]
- N6,N6-dimethyl-L-lysyl9-[histone H3] + S-adenosyl-L-methionine -> N6,N6,N6-trimethyl-L-lysyl9-[histone H3] + S-adenosyl-L-homocysteine; Arabidopsis thaliana [Veiseth 2011]
- N6-methyl-L-lysyl9-[histone H3] + 2 S-adenosyl-L-methionine -> N6,N6,N6-trimethyl-L-lysyl9-[histone H3] + 2 S-adenosyl-L-homocysteine; Arabidopsis thaliana [Veiseth 2011]
- N6-methyl-L-lysyl9-[histone H3] + S-adenosyl-L-methionine -> N6,N6-dimethyl-L-lysyl9-[histone H3] + S-adenosyl-L-homocysteine; Arabidopsis thaliana [Veiseth 2011]

Activators (+):
- ubiquitin (addition of free ubiquitin stimulates enzymatic activity of the SUVR4 protein on histone H3 but does not affect its specificity. In presence of ubiquitin, methylation of H3K9me1 modified peptides increases 2.5-3fold. Trimethylation of the H3K9me2 peptide is observed in the presence of ubiquitin); Arabidopsis thaliana [Veiseth 2011]

Inhibitors (-):
- presence of trimethyl-H3K4 reduces SUVR4 activity significantly; Arabidopsis thaliana [Veiseth 2011]

Function:
- physiological function (the N-terminal WIYLD domain of the SUVR4 HKMTase binds ubiquitin and the SUVR4 product specificity shifts from di- to trimethylation in the presence of free ubiquitin, enabling conversion of H3K9me1 to H3K9me3 in vitro. SUVR4 in vivo specifically converts H3K9me1 to H3K9me3 at transposons and pseudogenes and has a locus-specific repressive effect on the expression of such elements. This repression involves both DNA methylation-dependent and -independent mechanisms); Arabidopsis thaliana [Veiseth 2011]

Names used:
- SUVR4; Arabidopsis thaliana [Veiseth 2011]

References:
[Veiseth 2011] Veiseth, S.V.; Rahman, M.A.; Yap, K.L.; Fischer, A.; Egge-Jacobsen, W.; Reuter, G.; Zhou, M.M.; Aalen, R.B.; Thorstensen, T. The SUVR4 histone lysine methyltransferase binds ubiquitin and converts H3K9me1 to H3K9me3 on transposon chromatin in Arabidopsis (2011), PLoS Genet., 7, e1001325 .